FBXL5 (F-box and leucine-rich repeat protein 5)
Signalling relations curated in SPIKE. Organism: Homo sapiens.

- Interacts with: SKP1 (IP) [PMID 16189514]